Pathway: malonyl-CoA biosynthesis
Organism: Pseudomonas fluorescens (strain Pf0-1)

Class: Lipid metabolism

Sub-pathway: malonyl-CoA from acetyl-CoA
Step 1 of 1: Acetyl-coenzyme A carboxylase carboxyl transferase subunit alpha, gene accA (Pfl01_1117), UniProt Q3KH96, EC 2.1.3.15
  N(6)-carboxybiotinyl-L-lysyl-[protein] + acetyl-CoA = N(6)-biotinyl-L-lysyl-[protein] + malonyl-CoA [RHEA:54728]
  Location: Cytoplasm
  Evidence for the pathway: by sequence model
Step 1 of 1: Acetyl-coenzyme A carboxylase carboxyl transferase subunit beta, gene accD (Pfl01_1898), UniProt Q3KF15, EC 2.1.3.15
  N(6)-carboxybiotinyl-L-lysyl-[protein] + acetyl-CoA = N(6)-biotinyl-L-lysyl-[protein] + malonyl-CoA [RHEA:54728]
  Cofactors: Zn(2+)
  Location: Cytoplasm
  Function: Component of the acetyl coenzyme A carboxylase (ACC) complex. Biotin carboxylase (BC) catalyzes the carboxylation of biotin on its carrier protein (BCCP) and then the CO(2) group is transferred by the transcarboxylase to acetyl-CoA to form malonyl-CoA.
  Evidence for the pathway: by sequence model
